Tetrachlorocatechol (cpd19506) in ModelSEED biochemistry

formula C6HCl4O2, charge -1, mass 246.0; SMILES [O-]c1c(O)c(Cl)c(Cl)c(Cl)c1Cl; InChIKey RRBMVWQICIXSEO-UHFFFAOYSA-M

Synonyms: Tetrachloro-1,2-benzenediol

KEGG C18240

Formed in:
- NAD + cis-Chlorobenzene dihydrodiol => NADH + 2 H+ + Tetrachlorocatechol (rxn15994, EC 1.3.1.-)
- NADP + cis-Chlorobenzene dihydrodiol => NADPH + 2 H+ + Tetrachlorocatechol (rxn15995, EC 1.3.1.-)
Consumed in:
- O2 + Tetrachlorocatechol => H+ + Tetrachloro-cis,cis-muconate (rxn15996, EC 1.13.11.1)